Olfr1085 (MGI:MGI:3030919)
Organism: Mus musculus
Type: Gene Ontology causal activity model

Annotated activities:
- Or8k38 acts causally upstream of or within sensory perception of smell [sequence alignment: PMID 14611657]
- Or8k38 acts causally upstream of or within G protein-coupled receptor signaling pathway [sequence alignment: PMID 14611657]
- Or8k38 has olfactory receptor activity [sequence alignment: PMID 14611657]
Other statements:
- Or8k38 (located in membrane) [sequence alignment: PMID 14611657]